lincRNA-RoR (long independently transcribed non-coding RNA, regulator of reprogramming)
Homo sapiens, OmniPath curated lncRNA targets

Targets, direction not stated (2):
- TGFB1 (transforming growth factor beta 1): ncRDeathDB; PMID 24918061
- TP53 (tumor protein p53): ncRDeathDB; PMID 23208419
